# References for The Lactococcus lactis Phage r1t Holin (r1t Holin) Family (TC 1.E.18)

Catalão, M.J., F. Gil, J. Moniz-Pereira, and M. Pimentel. (2010). The mycobacteriophage Ms6 encodes a chaperone-like protein involved in the endolysin delivery to the peptidoglycan. Mol. Microbiol. 77: 672-686.
Catalão, M.J., F. Gil, J. Moniz-Pereira, and M. Pimentel. (2011). Functional analysis of the holin-like proteins of mycobacteriophage Ms6. J. Bacteriol. 193: 2793-2803.
Garcia, M., M. Pimentel, and J. Moniz-Pereira. (2002). Expression of Mycobacteriophage Ms6 lysis genes is driven by two σ70-like promoters and is dependent on a transcription termination signal present in the leader RNA. J. Bacteriol. 184: 3034-3043.
Prabhu, A., J. Zaugg, C.X. Chan, S.J. McIlroy, and C. Rinke. (2025). Insights Into Phylogeny, Diversity and Functional Potential of Poseidoniales Viruses. Environ Microbiol 27: e70017.
van Sinderen, D., H. Karsens, J. Kok, P. Terpstra, M.H.J. Ruiters, G. Venema and A. Nauta (1996). Sequence analysis and molecular characterization of the temperate lactococcal bacteriophage r1t. Mol. Microbiol. 19: 1343-1355.